Relations of Homo sapiens GPATCH2 in Comparative Toxicogenomics Database, through Pathway Commons
Pathway Commons computed the links between genes from records about chemicals. Many just mean that two genes share a chemical or a treatment in the cited papers.

GPATCH2 has its expression controlled by NOG [PMID 27188386].
GPATCH2 has its state changed by CYP2A6 [PMID 23825647].
GPATCH2 is affected by (-)-demecolcine [PMID 23649840]; 2,3,7,8-tetrachlorodibenzodioxine [PMID 29704546]; 2-palmitoylglycerol [PMID 37199045]; CH-223191 [PMID 29704546]; FR900359 [PMID 37730182]; Lactic Acid [PMID 30851411]; N(alpha)-methyl-L-tryptophan [PMID 31054353]; Nicotine [PMID 23825647]; Resveratrol [PMID 23557933]; Vincristine [PMID 23649840]; Zinc deficiency [PMID 18593933]; acrylamide [PMID 32763439]; atrazine [PMID 22378314]; benzo[a]pyrene [PMID 27901495]; benzo[e]pyrene [PMID 30157460]; bisphenol A [PMID 31601247]; caffeine [PMID 35688186]; cyclosporin A [PMID 20106945]; dorsomorphin [PMID 27188386]; doxorubicin [PMID 29803840]; entinostat [PMID 26272509, 27188386]; ethyl methanesulfonate [PMID 23649840]; formaldehyde [PMID 23649840]; hydrogen peroxide [PMID 20044591]; ketoconazole [PMID 36621641].
GPATCH2 is affected by leflunomide [PMID 28988120]; methapyrilene [PMID 30157460]; methyl methanesulfonate [PMID 23649840]; methylmercury chloride [PMID 28001369]; paracetamol [PMID 26690555]; phenylmercury acetate [PMID 26272509, 27188386]; resorcinol [PMID 22623647]; silicon dioxide [PMID 25351596]; temozolomide [PMID 31758290]; trichostatin A [PMID 24935251, 26272509, 27188386]; urethane [PMID 28818685]; valproic acid [PMID 17292431, 23179753, 25979313, 27188386, 28001369]; vorinostat [PMID 27188386].